MNXR169093: reaction in the MetaNetX namespace

Reaction: a cytidine in 25S rRNA + S-adenosyl-L-methionine = a 5-methylcytidine in 25S rRNA + S-adenosyl-L-homocysteine
Not balanced or not checked.
Compounds:
- a cytidine in 25S rRNA (MNXM1090395; rheaG:11911)
- S-adenosyl-L-methionine (MNXM1363767; chebi:59789), C15H23N6O5S, charge 1, SMILES C[S+](CC[C@H]([NH3+])C(=O)[O-])C[C@H]1O[C@@H](N2C=NC3=C2N=CN=C3N)[C@H](O)[C@@H]1O
- a 5-methylcytidine in 25S rRNA (MNXM1090396; rheaG:11912)
- S-adenosyl-L-homocysteine (MNXM1102167; chebi:57856), C14H20N6O5S, charge 0, SMILES NC1=NC=NC2=C1N=CN2[C@@H]1O[C@H](CSCC[C@H]([NH3+])C(=O)[O-])[C@@H](O)[C@H]1O

The same reaction in each source database:
- Rhea 47780: a cytidine in 25S rRNA + S-adenosyl-L-methionine = a 5-methylcytidine in 25S rRNA + S-adenosyl-L-homocysteine + H(+)
